Relations of Homo sapiens KLHL14 in Comparative Toxicogenomics Database, through Pathway Commons
Gene-to-gene relations here were derived automatically, often by joining two papers through a shared chemical. They need not mean that one gene acts on the other.

KLHL14 has its expression controlled by NOG [PMID 27188386].
KLHL14 has its state changed by ABCC1 [PMID 12018890, 23052202, 26598702]; AQP9 [PMID 15336539, 16968895, 19100828, 23563754, 25953102, 26598702]; CSF3 [PMID 22940758, 26598702]; SLC2A1 [PMID 17064664, 26598702].
KLHL14 is affected by (-)-demecolcine [PMID 23649840]; 17alpha-ethynylestradiol [PMID 20170705, 26865667]; 2,3,7,8-tetrachlorodibenzodioxine [PMID 20106945, 21632981, 32109520]; Arsenic Trioxide [PMID 26598702, 26705709]; CGP 52608 [PMID 28238834]; Silver [PMID 26014281]; Vincristine [PMID 23649840]; aflatoxin B1 [PMID 27153756]; all-trans-retinoic acid [PMID 21934132]; aristolochic acid A [PMID 33212167]; azathioprine [PMID 22623647]; benzo[a]pyrene [PMID 20106945, 21632981, 26238291, 27901495]; bis(2-ethylhexyl) phthalate [PMID 31163220]; bisphenol A [PMID 20170705]; caffeine [PMID 35688186]; calcitriol [PMID 16002434]; cyclosporin A [PMID 25562108]; dorsomorphin [PMID 27188386]; entinostat [PMID 26272509, 27188386]; ethyl methanesulfonate [PMID 23649840]; formaldehyde [PMID 23649840]; genistein [PMID 26865667]; gold molecular entity [PMID 34973136]; leflunomide [PMID 28988120]; methyl methanesulfonate [PMID 23649840].
KLHL14 is affected by methylmercury chloride [PMID 26272509, 28001369]; panobinostat [PMID 26272509]; phenylmercury acetate [PMID 27188386]; quercetin [PMID 21632981]; trichostatin A [PMID 24935251, 26272509, 27188386]; triclosan [PMID 30510588]; tris(2-butoxyethyl) phosphate [PMID 29024780]; urethane [PMID 28818685]; valproic acid [PMID 23179753, 24383497, 26272509, 27188386, 28001369].
KLHL14 is in a complex with RORA.